USP10 (Homo sapiens): relations recorded in Comparative Toxicogenomics Database
Pathway Commons computed the links between genes from records about chemicals. Many just mean that two genes share a chemical or a treatment in the cited papers.

USP10 has its expression controlled by INS [PMID 28628672].
USP10 has its state changed by ABCB1 [PMID 25728017, 28903495]; ALAD [PMID 16341691, 19515364, 20510440, 28903495, 30025905, 30081045]; ALDH2 [PMID 28212632, 28903495]; BACH1 [PMID 28903495, 36096218]; GCLM [PMID 25728017, 28903495]; GSTT1 [PMID 25728017, 28903495]; HECTD4 [PMID 28212632, 28903495]; MT2A [PMID 22005883, 28903495]; MYL2 [PMID 28212632, 28903495]; OGA; SLC11A2 [PMID 25483413, 28903495]; SLC4A7 [PMID 17687451, 28903495]; STIM1 [PMID 24953315, 28903495]; TRPC1 [PMID 24953315, 28903495]; VDR [PMID 19515364, 20692022, 23433214, 28903495].
USP10 is affected by 2,2',4,4'-Tetrabromodiphenyl ether [PMID 31675489]; 2,3,7,8-tetrachlorodibenzodioxine [PMID 21570461, 22574217, 24680724]; 2,4,6-tribromophenol [PMID 31675489]; 3-isobutyl-1-methyl-7H-xanthine [PMID 28628672]; 4,4'-sulfonyldiphenol [PMID 28628672, 31601247]; Arsenic [PMID 32802178]; CGP 52608 [PMID 28238834]; CH-223191 [PMID 28655636]; Cuprizon [PMID 34122009]; FR900359 [PMID 37730182]; aflatoxin B1 [PMID 30157460]; all-trans-retinoic acid [PMID 33167477]; aristolochic acid A [PMID 33212167]; benzatropine [PMID 34122009]; benzo[a]pyrene [PMID 27901495, 32802178]; benzo[a]pyrene diol epoxide I [PMID 19150397]; bisphenol A [PMID 28628672, 37567409]; cadmium dichloride [PMID 18261755]; caffeine [PMID 35688186]; cobalt dichloride [PMID 19376846]; dexamethasone [PMID 28628672]; dicrotophos [PMID 28302478]; enzyme inhibitor [PMID 23301498]; fulvestrant [PMID 31601247]; geldanamycin [PMID 26705709].
USP10 is affected by indometacin [PMID 28628672]; ivermectin [PMID 32959892]; lead(0) [PMID 28903495]; menadione [PMID 20044591]; potassium chromate [PMID 22714537]; ribonucleotide; sodium arsenite [PMID 30528433]; thimerosal [PMID 27188386]; vorinostat [PMID 27188386].
USP10 is in a complex with RORA.